bta-miR-15a
Bos taurus, miRTarBase

Content: experimentally tested microRNA to target interactions; genes are those of the organism named

Repressed targets with strong evidence (1):
- IRAK2 (interleukin 1 receptor associated kinase 2): Luciferase reporter assay, Western blotting, RNA-seq, qRT-PCR; PMID 31722768

Tested and not found to be a functional target (1):
- GHR (growth hormone receptor): qRT-PCR, Western blot; PMID 23085654
